Organism: Homo sapiens
Source: HGNC, mainclass

Members (11):
H1-0, H1-1, H1-10, H1-2, H1-3, H1-4, H1-5, H1-6, H1-7, H1-8, H1-9P

Category: H1 histones